Insl6 (MGI:MGI:1351595)
GO-CAM causal activity model. Organism: Mus musculus.

Annotated activities:
- Insl6 acts causally upstream of or within spermatid development (occurs in male germ cell) [mutant phenotype: PMID 19520787]
- Insl6 acts causally upstream of or within spermatogenesis [mutant phenotype: PMID 19520787]
- Insl6 acts causally upstream of or within male gonad development (results in development of testis) [mutant phenotype: PMID 19520787]
- Insl6 acts causally upstream of or within negative regulation of apoptotic process [mutant phenotype: PMID 19520787]
- Insl6 acts causally upstream of or within flagellated sperm motility [mutant phenotype: PMID 19520787]
- Insl6 acts causally upstream of or within fertilization [mutant phenotype: PMID 19520787]